DSC3 (SGD:S000005749)
GO-CAM causal activity model. Organism: Saccharomyces cerevisiae S288C.

Annotated activities:
- DSC3 acts causally upstream of or within EGAD pathway [mutant phenotype: PMID 31368600]
- DSC3 has no recorded molecular function [no data found: GO_REF:0000015]
Other statements:
- DSC3 (located in endoplasmic reticulum) [direct assay: PMID 21777356]
- DSC3 (located in fungal-type vacuole lumen) [direct assay: PMID 21777356]
- DSC3 (part of Dsc E3 ubiquitin ligase complex) [direct assay: PMID 22681890]